# Anti-inflammatory drug, phenylbutazone
KEGG drug group DG01949

Class:
Anti-inflammatory
DG01504  Nonsteroidal anti-inflammatory drug (NSAID)
DG01947  Anti-inflammatory drug, pyrazolone

Members:
Phenylbutazone
D00510  Phenylbutazone (JP19/USP/INN)
D08363  Phenylbutazone calcium
D08364  Phenylbutazone sodium
D07262  Mofebutazone (INN)
Oxyphenbutazone
D08324  Oxyphenbutazone (INN)
D05319  Oxyphenbutazone hydrate
D07263  Clofezone (JAN/INN)
D01567  Ketophenylbutazone (JAN); Kebuzone (INN)
D01305  Feprazone (JAN/INN)
D01289  Suxibuzone (JAN/INN)
D05451  Phenbutazone sodium glycerate (USAN)
D08630  Tribuzone (prop.INN)
